Pathway figure: MAKP signaling pathway of yeast
Paper: BowTieBuilder: modeling signal transduction pathways. Jochen Supper, et al. BMC Syst Biol. 2009;3:67-67. PMC2712453, F4
Candidate Homo sapiens genes, from OCR of the figure and alias matching: MAPK13, MAPK11, MAPK10, MAPK12, MAPK14, MAPK3, MAPK9, MAPK8, MAPK1

Caption: MAKP signaling pathway of yeast. Depicted is the KEGG pathway and the pathway inferred by BowTieBuilder. The membrane-bound proteins are drawn at the top, and the TFs are drawn at the bottom. The inferred proteins are depicted in between. Proteins that do not overlap between the KEGG and BowTieBuilder pathways are depicted in gray. The core proteins are embedded in a gray box, where FUS3 is contained in all core structures. The recall and precision values are given in Table 1.
